RHEA:26002: D-arabitol-phosphate dehydrogenase

Enzyme classification: EC 1.1.1.301, D-arabitol-phosphate dehydrogenase
Equation: D-arabinitol 1-phosphate + NAD(+) = D-xylulose 5-phosphate + NADH + H(+)
Left side:
- D-arabinitol 1-phosphate [D-arabinitol 1-phosphate(2−)]: CHEBI:58566; formula C5H11O8P, charge -2; SMILES O=P([O-])([O-])OC[C@@H](O)[C@H](O)[C@H](O)CO
- NAD(+) [NAD(1−)]: CHEBI:57540; formula C21H26N7O14P2, charge -1; SMILES NC(=O)c1ccc[n+]([C@@H]2O[C@H](COP(=O)([O-])OP(=O)([O-])OC[C@H]3O[C@@H](n4cnc5c(N)ncnc54)[C@H](O)[C@@H]3O)[C@@H](O)[C@H]2O)c1
Right side:
- D-xylulose 5-phosphate [D-xylulose 5-phosphate(2−)]: CHEBI:57737; formula C5H9O8P, charge -2; SMILES O=C(CO)[C@@H](O)[C@H](O)COP(=O)([O-])[O-]
- NADH [NADH(2−)]: CHEBI:57945; formula C21H27N7O14P2, charge -2; SMILES NC(=O)C1=CN([C@@H]2O[C@H](COP(=O)([O-])OP(=O)([O-])OC[C@H]3O[C@@H](n4cnc5c(N)ncnc54)[C@H](O)[C@@H]3O)[C@@H](O)[C@H]2O)C=CC1
- H(+) [hydron]: CHEBI:15378; formula H, charge 1; SMILES [H+]
Reaction SMILES (left to right): O=P([O-])([O-])OC[C@@H](O)[C@H](O)[C@H](O)CO.NC(=O)C1=CC=C[N+]([C@@H]2O[C@H](COP(=O)([O-])OP(=O)([O-])OC[C@H]3O[C@@H](N4C=NC5=C4N=CN=C5N)[C@H](O)[C@@H]3O)[C@@H](O)[C@H]2O)=C1>>O=C(CO)[C@@H](O)[C@H](O)COP(=O)([O-])[O-].NC(=O)C1=CN([C@@H]2O[C@H](COP(=O)([O-])OP(=O)([O-])OC[C@H]3O[C@@H](N4C=NC5=C4N=CN=C5N)[C@H](O)[C@@H]3O)[C@@H](O)[C@H]2O)C=CC1.[H+]
Status: approved, chemically balanced.
Cross-references: KEGG R09544; MetaCyc RXN-11106

Enzymes curated in Swiss-Prot (1 proteins, 1 organisms):
- Enterococcus avium (Streptococcus avium): D-arabitol-phosphate dehydrogenase (Q8KQL2; experimental; PMID:12467497)

Literature: PMID:12467497
